UDP-L-Ara4N (cpd14874) in ModelSEED biochemistry

formula C14H22N3O15P2, charge -1, mass 534.0; SMILES [NH3+][C@H]1CO[C@H](OP(=O)([O-])OP(=O)([O-])OC[C@H]2O[C@@H](n3ccc(=O)[nH]c3=O)[C@H](O)[C@@H]2O)[C@H](O)[C@H]1O; InChIKey GWBAKYBSWHQNMQ-IAZOVDBXSA-M

Synonyms: UDP-4-amino-4-deoxy-L-arabinose; UDP-4-amino-4-deoxy-beta-L-arabinopyranose; UDP-4-amino-4-deoxy-beta-L-arabinose; uridine 5''-diphospho-{beta}-4-deoxy-4-amino-L-arabinose; uridine 5'-[3-(4-azaniumyl-4-deoxy-beta-L-arabinopyranosyl) diphosphate]

KEGG C16153; MetaCyc UDP-4-AMINO-4-DEOXY-L-ARABINOSE; ChEBI 58708; BiGG udpLa4n

Formed in:
- L-Glutamate + UDP-L-Ara4O <=> 2-Oxoglutarate + UDP-L-Ara4N (rxn07474, EC 2.6.1.87, 2.6.1.92)
Consumed in:
- 10-Formyltetrahydrofolate + UDP-L-Ara4N <=> H+ + Tetrahydrofolate + UDP-L-Ara4FN (rxn07475, EC 2.1.2.13)
- UDP-L-Ara4N + di-trans,poly-cis-Undecaprenyl phosphate <=> UDP + undecaprenyl phosphate-4-amino-4-deoxy-L-arabinose (rxn30539)
- UDP-L-Ara4N + FORMYL-THF-GLU-N <=> H+ + UDP-L-Ara4FN + THF-GLU-N (rxn41405, EC 2.1.2.13)
- ATP + 2-Oxoglutarate + UDP-L-Ara4N <=> ADP + Phosphate + H+ + UDP-aravonose (rxn42429, EC 6.3.2.M1)